Organism: Homo sapiens
Source: PhosphoSitePlus kinase-substrate dataset (part 2 of 2)
Notation: residue and position, then seven residues on each side, with modifiable residues in lower case

Substrates, continued:
- KCNE3: S82 LILGYTRsRKVDKRS in ISK_Channel (in vivo)
- KCNH2: S890 RQRKRKLsFRRRtDK (in vivo)
- KCNJ1: T193 KKRAKtItFSKNAVI in IRK_C (in vivo); S4 ____MNAsSRNVFDT (in vitro); S201 FSKNAVIskRGGKLC in IRK_C (in vitro)
- KCNJ13: S201 TRPSPLTsVRVSAVL in IRK_C (in vivo)
- KCNJ4: T53 IFTTCVDtRWRYMLM in IRK (in vivo)
- KCNK9: T341 IEEISPStLKNSLFP (in vivo)
- KCNMA1 (potassium calcium-activated channel subfamily M alpha 1): S1200 SHSsQSSsKKSSsVH (in vivo)
- KCNQ2 (potassium voltage-gated channel subfamily Q member 2): T217 RMDRRGGtWKLLGSV in Ion_trans; TM (in vivo and in vitro)
- KIR3DL1: S415 QRKITRPsQRPKtPP (in vitro)
- KIT: S746 RRsVRIGsyIERDVT in PK_Tyr_Ser-Thr (in vitro); S741 TkADkRRsVRIGsyI in PK_Tyr_Ser-Thr (in vitro)
- KLHL3: S433 PMNTRRSsVGVGVVE in Kelch_1 (in vivo and in vitro)
- KRAS: S181 GKKKKkKskTkCVIM (in vitro)
- KRT20: S13 RSFHRsLsSSLQAPV (in vivo)
- L1CAM: T1172 ARPMkDEtFGEyRSL in Bravo_FIGEY (in vitro)
- LCK: S42 tLLIRNGsEVRDPLV (in vitro)
- LCP1: S5 ___MARGsVsDEEMM (in vitro)
- LRP1: S4523 GsRHsLAsTDEkREL (in vivo and in vitro); T4460 GFQHQRMtNGAMNVE (in vivo and in vitro); S4517 LyMGGHGsRHsLAsT (in vivo and in vitro); S4520 GGHGsRHsLAsTDEk (in vivo and in vitro)
- LRRK1 (leucine rich repeat kinase 1): S1064 NRKVTIysFTGNQRN (in vivo); T1075 NQRNRCstFRVKRNQ (in vivo); S1074 GNQRNRCstFRVKRN (in vivo)
- MAPKAP1: S128 kSLFEKKsLKEKPPI in SIN1 (in vivo)
- MAPT (microtubule associated protein tau): T231 KKVAVVRtPPKsPss (in vitro, rat kinase); S315 PVVSGDTsPRHLsNV (in vitro, rat kinase); S346 PVVSGDTsPRHLSNV (in vitro, rat kinase); T173 KKVAVVRtPPKsPSS (in vitro, rat kinase); S396 GAEIVyKsPVVsGDt (in vitro, rat kinase); S404 PVVsGDtsPRHLsNV (in vitro, rat kinase); T231 KKVAVVRtPPKsPSS (in vitro, rat kinase); S365 GAEIVYKsPVVsGDT (in vitro, rat kinase); S307 GAEIVYKsPVVSGDT (in vitro, rat kinase); S373 PVVsGDTsPRHLSNV (in vitro, rat kinase); S338 GAEIVYKsPVVSGDT (in vitro, rat kinase); S177 VVRtPPKsPSSAKSR (in vitro, rat kinase); S235 VVRtPPKsPSSAKSR (in vitro, rat kinase); S235 VVRtPPKsPssAKsR (in vitro, rat kinase); S352 DFKDrVQskIGsLDN in Tubulin-binding (in vitro); S324 kVTskCGsLGNIHHk in Tubulin-binding (in vitro); S293 NVQskCGsKDNIkHV in Tubulin-binding (in vitro); S258 PDLkNVKskIGstEN in Tubulin-binding (in vitro); S305 kHVPGGGsVQIVykP in Tubulin-binding (in vitro)
- MARCKS (myristoylated alanine rich protein kinase C substrate): S159 kkKKKRFsFkKsFkL in MARCKS (in vitro, cow kinase); S163 KRFsFkKsFkLsGFs in MARCKS (in vitro, rat kinase); S167 FkKsFkLsGFsFkKN in MARCKS (in vitro, rat kinase); S163 KRFsFkKsFkLsGFs in MARCKS (in vivo and in vitro); S159 kkKKKRFsFkKsFkL in MARCKS (in vivo and in vitro); S167 FkKsFkLsGFsFkKN in MARCKS (in vitro); S170 sFkLsGFsFkKNKkE in MARCKS (in vitro)
- MBD4: S262 sGFVQSDsKRESVCN (in vitro); S165 CSMAALTsHLQNQSN (in vitro)
- MET: S985 PHLDRLVsARsVsPt (in vitro)
- MMP2: T377 DGKMWCAttANYDDD in Peptidase_M10; fn2 (in vitro); S160 DVTPLRFsRIHDGEA in Peptidase_M10 (in vitro); T378 GKMWCAttANYDDDR in Peptidase_M10; fn2 (in vitro); S365 NKyEsCtsAGRsDGK in Peptidase_M10; fn2 (in vitro); T250 EYNsCTDtGRSDGFL in Peptidase_M10; fn2 (in vitro)
- MYH9: S1916 AMNREVssLkNkLRr in Myosin_tail_1 (in vitro)
- MYL9: S3 _____MssKRAKAKt (in vitro, cow kinase); T10 sKRAKAKttKKRPQR (in vitro, cow kinase); S20 KRPQRAtsNVFAMFD (in vitro, cow kinase); S2 ______MssKRAKAK (in vitro, cow kinase); S3 _____MssKRAKAKt (in vitro); T10 sKRAKAKttKKRPQR (in vivo and in vitro); S2 ______MssKRAKAK (in vitro)
- NCF1: S370 PAVPPRPsADLILNR in p47_phox_C (in vitro, rat kinase); S359 EERQtQRsKPQPAVP in p47_phox_C (in vitro, rat kinase); S320 QRsRKRLsQDAYRRN in NECFESHC (in vitro); S370 PAVPPRPsADLILNR in p47_phox_C (in vitro); S304 GAPPRRssIRNAHsI in NECFESHC (in vitro); S379 DLILNRCsEstKRKL in p47_phox_C (in vitro); S315 AHsIHQRsRKRLsQD in NECFESHC (in vitro); S328 QDAYRRNsVRFLQQR in NECFESHC (in vitro); S303 RGAPPRRssIRNAHs in NECFESHC (in vitro); S359 EERQtQRsKPQPAVP in p47_phox_C (in vitro)
- NCF4: T154 LRRLRPRtRKVKSVs (in vitro, rat kinase); S315 RQARGLPsQKRLFPW in PB1 (in vivo and in vitro); T154 LRRLRPRtRKVKSVs (in vivo and in vitro)
- NCOR1: S70 QQLRRRPsLLsEFHP (in vivo)
- NF1: S2808 QKQRSAGsFKRNsIK (in vivo)
- NHERF1: S340 RAHQKRssKRAPQMD in EBP50_C (in vivo and in vitro); S339 ERAHQKRssKRAPQM in EBP50_C (in vivo and in vitro); S162 CtMKKGPsGyGFNLH in PDZ (in vitro); S77 ETHQQVVsRIRAALN in PDZ (in vitro)
- NKX3-1: S48 RQGGRTSsQRQRDPE (in vivo and in vitro)
- NLGN4X: T707 KDKRRHEtHRRPSPQ (in vivo and in vitro)
- NMNAT1: S136 WTETQDSsQKKSLEP in CTP_transf_like (in vitro)
- NOS3: T495 TGITRKKtFKEVANA (in vitro)
- NOX5 (NADPH oxidase 5): T494 KRLsRSVtMRKsQRS in FAD_binding_8 (in vivo and in vitro); S498 RSVtMRKsQRSsKGS in FAD_binding_8 (in vivo and in vitro); S490 GRGSKRLsRSVtMRK in FAD_binding_8 (in vivo and in vitro)
- NOXA1: S172 DQVQRRGsLPPRQVP (in vivo and in vitro)
- NOXO1 (NADPH oxidase organizer 1): T341 AIQSRCCtVTRRALE (in vivo and in vitro); S154 SRAAGRLsIHSLEAQ (in vivo and in vitro)
- NPHS1: T1125 QWtGERDtQSSTVST (in vivo and in vitro); T1120 EYEESQWtGERDtQS (in vivo and in vitro)
- NR1H4: S154 CKGFFRRsITKNAVY in zf-C4 (in vivo and in vitro); S135 VVCGDRAsGYHYNAL in zf-C4 (in vivo and in vitro)
- NR1I2: T408 RSINAQHtQRLLRIQ in Hormone_recep (in vitro)
- NR1I3: T38 CKGFFRRtVSKSIGP in zf-C4 (in vitro)
- NR2F6 (nuclear receptor subfamily 2 group F member 6): S83 CKSFFKRsIRRNLsY in zf-C4 (in vitro)
- NRGN: S36 AAAKIQAsFrGHMAR in IQ (in vitro, rat kinase); S36 AAAKIQAsFrGHMAR in IQ (in vivo)
- PA2G4: S360 ELkALLQssAsRKtQ (in vitro); T366 QssAsRKtQKKKKKk (in vitro)
- PACSIN2: S313 ADLNRtLsRREKKKA (in vivo)
- PAK5: S99 ISVTRSNsLRKESPP (in vitro)
- PANX1: Y199 KYPIVEQyLkTkkNS in Innexin (in vivo)
- PDE3A: S293 FkRRRRsssVVsAEM (in vitro); S292 VFkRRRRsssVVsAE (in vitro); S428 IPKRLRRsLPPGLLR (in vivo and in vitro); S312 SKSHRRTsLPCIPRE (in vivo and in vitro); S438 PGLLRRVsstWtttt (in vivo and in vitro); S492 MTLTkSRsFtSSyAI (in vivo and in vitro); S465 VRRDRsTsIkLQEAP (in vivo and in vitro)
- PEBP1: S153 RGKFkVAsFRKKYEL in PBP (in vitro)
- PFKFB3: S461 NPLMRRNsVtPLAsP (in vitro)
- PGR: S400 GAEAsARsPRSYLVA in Prog_receptor (in vivo)
- PHB2: S39 VAyGVREsVFTVEGG (in vivo and in vitro)
- PIM1: S65 HSHSPRHsLRHSPGS (in vivo and in vitro)
- PITPNA: S165 EDPAkFKsIKTGRGP in IP_trans (in vitro, rat kinase); T58 DGEkGQytHkIYHLQ in IP_trans (in vitro, rat kinase)
- PITPNC1: S274 SVRsAPSsAPstPLs (in vivo); S299 KDRPRKKsAPEtLtL (in vivo)
- PLAU: S158 CADGKKPsSPPEELK (in vitro, rat kinase); S323 TGFGKENsTDYLYPE in Trypsin (in vitro, rat kinase); S158 CADGKKPsSPPEELK (in vivo); S323 TGFGKENsTDYLYPE in Trypsin (in vivo)
- PLCB3: S1105 LDRKRHNsIsEAKMR in PLC-beta_C (in vivo and in vitro)
- PLCG1: S1248 HGrAREGsFEsRyQQ (in vivo and in vitro)
- PLD2: T252 LLYMCLEtGAISFVQ (in vivo); S243 RWLVVKDsFLLYMCL (in vivo)
- PLEK: S117 ARKstRRsIRLPEtI (in vivo and in vitro); S113 GQKFARKstRRsIRL (in vivo and in vitro)
- PPARA (peroxisome proliferator activated receptor alpha): S230 VKARVILsGKASNNP (in vitro); S179 RFGRMPRsEKAKLkA (in vitro)
- PPARG: T166 CKGFFRRtIRLKLIY (in vivo and in vitro)
- PPP1R14A: T38 QkRHARVtVkYDRRE in PP1_inhibitor (in vitro)
- PPP1R14B (protein phosphatase 1 regulatory inhibitor subunit 14B): T57 VRRQGKVtVkYDRKE in PP1_inhibitor (in vitro)
- PPP1R14D: T58 SRRPSRLtVKYDRGQ in PP1_inhibitor (in vitro, rat kinase)
- PPP1R16B: S331 sQLRHKSsLsRRTsS (in vivo and in vitro)
- PPP1R1A: T75 PRQRKKMtRItPTMK in DARPP-32 (in vitro); S67 LKSTLAMsPRQRKKM in DARPP-32 (in vitro)
- PPP2R5A: S41 RQKRsQGssQFRsQG (in vitro)
- PRKAA1: S496 AtPQRsGsVsNyRSC in AdenylateSensor (in vivo, cow kinase); S496 AtPQRsGsVsNyRSC in AdenylateSensor (in vitro)
- PRKCE: S316 tPDKITNsGQRRkKL (in vitro); S234 EtPDQVGsQRFSVNM (in vitro); S368 NNIRKALsFDNRGEE (in vitro)
- PRKD1: S412 PLMRVVQsVKHTKRK (in vitro); S738 ARIIGEksFRRsVVG in Pkinase (in vivo and in vitro); S742 GEksFRRsVVGtPAy in Pkinase (in vivo and in vitro)
- PRKD2: S706 ARIIGEksFRRsVVG in Pkinase (in vivo); S710 GEksFRRsVVGtPAy in Pkinase (in vivo); S876 QGLAERIsVL_____ (in vivo)
- PRKD3: S731 ARIIGEksFRRsVVG in Pkinase (in vivo)
- PRKG1: T59 THIGPRTtRAQGIsA (in vitro)
- PSEN1 (presenilin 1): S346 EWEAQRDsHLGPHRs in Presenilin (in vitro, rat kinase)
- PTGIR: S328 TPLSQLAsGRRDPRA (in vivo and in vitro, rat kinase); S328 TPLSQLAsGRRDPRA (in vivo)
- PTPN1: S378 RSRVVGGsLrGAQAA (in vitro)
- PTPN11: S591 GLMQQQksFR_____ (in vivo); S576 CAEMREDsARVyENV (in vivo)
- PTPN12: S435 KKLERNLsFEIKKVP (in vivo and in vitro); S39 FMRLRRLstKYRTEK (in vivo and in vitro)
- PTPN22: S751 kSFtRSKsLKILRNM (in vivo and in vitro)
- PTPN6: S591 DKEKsKGsLKRK___ (in vivo and in vitro)
- RAB37: T172 YGVPFLEtSAKTGMN in Ras (in vitro)
- RAF1: S497 AtVksRWsGsQQVEQ in PK_Tyr_Ser-Thr (in vitro, rat kinase); S619 sLPKINRsAsEPsLH (in vitro, rat kinase); S499 VksRWsGsQQVEQPT in PK_Tyr_Ser-Thr (in vivo and in vitro); S43 FGyQRRAsDDGKLtD (in vitro); S497 AtVksRWsGsQQVEQ in PK_Tyr_Ser-Thr (in vivo, mouse kinase); S619 sLPKINRsAsEPsLH (in vivo, mouse kinase)
- RALB: S198 KSSKNKKsFKERCCL (in vivo and in vitro)
- RALBP1: S118 VFKKPsFsKKKEKDF (in vitro); S353 LSPTVQIsNRVLYVF in RhoGAP (in vitro); S509 FLRRQIAsEKEEIER (in vitro); T297 ACGRTTEtEkVQEFQ in RhoGAP (in vitro)
- RASSF1: S197 RGPGRGTsVRRRtsF (in vivo and in vitro); S203 TsVRRRtsFYLPKDA in RA (in vivo and in vitro)
- RELA: S536 sGDEDFSsIADMDFS (in vivo)
- RET: T675 PISSAEMtFRRPAQA (in vivo)
- RGS5: S84 SFKSFLKsEFSEENL in RGS (in vitro, rat kinase); S166 HALMEKDsLPRFVRS in RGS (in vitro, rat kinase)
- RGS7: S434 YKLMKSDsYPRFIRS in RGS (in vitro)
- RIGI: T170 DkENWPktLkLALEk in CARD_2 (in vivo and in vitro); S8 MTTEQRRsLQAFQDY in CARD_2 (in vivo and in vitro)
- ROBO3: S1330 WLPYSRPsFLSrGQG (in vivo and in vitro)
- RORA: S100 CKGFFRRsQQSNATY in zf-C4 (in vitro); S35 ETPLNQEsArKSEPP (in vivo and in vitro)
- RPS6KB2: S473 PPSGTKKsKRGRGRP (in vivo and in vitro)
- RRAD: S257 QIRLRRDsKEANARR (in vitro); S273 AGTRRREsLGKKAKR (in vitro); S214 LVRSREVsVDEGRAC in Ras (in vitro); S290 GRIVARNsRKMAFRA (in vitro); S299 KMAFRAKsKsCHDLS (in vitro)
- SATB1: S185 DLPPEQWsHTtVRNA in CUTL (in vivo and in vitro)
- SCN5A (sodium voltage-gated channel alpha subunit 5): S1503 NAMKKLGsKKPQKPI (in vivo)
- SCN9A: I848 LNMLIKIiGNSVGAL in Ion_trans (in vivo)
- SH2B1: S165 VGRsVRGsVRGILQW (in vivo); S161 sLRsVGRsVRGsVRG (in vivo)
- SH3BP2: S278 PAtPRRMsDPPLStM (in vitro, rat kinase); S225 sDMPRAHsFTsKGPG (in vitro, rat kinase)
- SHOC2: S297 GLRYNRLsAIPRSLA in LRR_8 (in vitro); T71 VAFSVDNtIKRPNPA (in vitro)
- SLC18A2: S15 LVRWLQEsRRsRKLI (in vitro); S18 WLQEsRRsRKLILFI (in vitro)
- SLC6A2: T258 SLWKGVKtsGKVVWI in SNF (in vivo); S259 LWKGVKtsGKVVWIT in SNF (in vivo)
- SLC6A3: S12 kCsVGLMssVVAPAK (in vivo); S7 _MsKskCsVGLMssV (in vivo)
- SLC6A4: T603 RLIITPGtFKERIIK (in vitro); S149 yHRNGCIsIWRKICP in SNF (in vitro); S277 IWKGVKtsGKVVWVT in SNF (in vitro)
- SNAP23: S23 ItDEsLEstRRILGL (in vitro, rat kinase); T24 tDEsLEstRRILGLA (in vitro, rat kinase); S161 ENLtQVGsILGNLKD (in vitro, rat kinase); S95 NRTkNFEsGkAykTt in SNAP-25 (in vitro, rat kinase)
- SNAP25: S187 RIMEKADsNKTRIDE (in vivo and in vitro); T138 GGFIRRVtNDARENE in SNAP-25 (in vitro)
- SPIC: Y191 KIRRKLTyQFSEAIL in Ets (in vivo)
- SPN: S351 tFFGRRKsRQGsLAM (in vitro)
- SRF: S162 LRRYtTFsKRkTGIM in SRF-TF (in vivo and in vitro); T159 DNkLRRYtTFsKRkT in SRF-TF (in vivo and in vitro)
- SUN1: S55 sPRMsRRsLRLATTA (in vivo)
- TACSTD2: S303 VITNRRKsGKYKKVE (in vivo and in vitro); S322 GELRkEPsL______ (in vivo)
- TAGLN: S181 VIGLQMGsNrGAsQA in Calponin (in vitro)
- TAGLN2: S185 MGtNrGAsQAGMtGy in Calponin (in vivo); T180 VIGLQMGtNrGAsQA in Calponin (in vivo); S11 rGPAyGLsREVQQkI (in vivo)
- TBXA2R: S331 sTRPRsLsLQPQLtQ (in vitro); S324 RRLQPRLsTRPRsLs (in vitro); S329 RLsTRPRsLsLQPQL (in vitro); T337 LsLQPQLtQRSGLQ_ (in vivo); S145 FSRPAVAsQRRAWAT in 7tm_1 (in vivo); T399 LLPFEPPtGKALSRK (in vivo)
- TFRC (transferrin receptor): S24 PLsytRFsLARQVDG (in vitro); S24 PLsytRFsLARQVDG (in vivo, mouse kinase)
- TGFBR1: T200 LPLLVQRtIARtIVL in TGF_beta_GS (in vivo and in vitro)
- THOC5: S5 ___MSSEssKKRKPK (in vivo and in vitro); S6 __MSSEssKKRKPKV (in vivo and in vitro)
- TNNI3: S23 PAPIRRRssNyRAyA in Troponin-I_N (in vitro); T143 RGKFKRPtLRrVrIs in Troponin (in vitro); S44 KKskIsAsRKLQLKt (in vitro); S42 AKKKskIsAsRKLQL (in vitro); S199 RkNIDALsGMEGRKK (in vitro); S24 APIRRRssNyRAyAt in Troponin-I_N (in vitro)
- TNNT2: S189 ARKKKALsNMMHFGG in Troponin (in vitro)
- TOP1: S21 ADFRLNDsHKHKDKH (in vitro)
- TP53: S376 LkskkGQstsRHkkL (in vitro); T377 kskkGQstsRHkkLM (in vitro); S371 AHssHLkskkGQsts (in vitro); S378 skkGQstsRHkkLMF (in vitro)
- TP73 (tumor protein p73): S388 VPQPLVDsYRQQQQL (in vivo)
- TRPC3: S785 PPFsLVPsPKsFVyF (in vivo)
- TRPM2: S39 NLRRSNSsLFKSWRL (in vivo)
- TRPM4: S1152 sERLKRTsQKVDLAL (in vivo); S1145 RDKRESDsERLKRTs (in vivo)
- TRPV1: S502 YFLQRRPsMKTLFVD in Ion_trans (in vivo); S801 VPLLREAsARDRQsA (in vivo)
- TRPV5: S299 FLELVVSsDKREARQ (in vivo); S654 yVEVFKNsDKEDDQE (in vivo)
- TRPV6 (transient receptor potential cation channel subfamily V member 6): T742 WERLRQGtLRRDLRG (in vitro)
- TTN: S12022 RRKLRPGsGGEKPPD (in vitro); S11878 KEEVVLKsVLRKRPE (in vitro)
- TUBA1A: S165 sVDyGkkskLEFSIy in Tubulin (in vivo)
- TUBA1C: S165 sVDyGkkskLEFSIy in Tubulin (in vivo); S158 sLLMERLsVDyGkks in Tubulin (in vitro)
- TWIST1: S144 tLPSDkLskIQTLkL in HLH (in vivo)
- TXN: T100 NkEkLEAtINELV__ in Thioredoxin (in vivo)
- UGT1A3: S43 IDGSHWLsMREVLRE in UDPGT (in vivo)
- ULK1: S423 GRAGPFSsSRCGAsV (in vivo)
- VASP: S157 EHIERRVsNAGGPPA (in vivo)
- VDR: S51 CKGFFRRsMKRKALF in zf-C4 (in vivo)
- VIM: S8 MStrsVssssyrrMF in Filament_head (in vitro); S9 StrsVssssyrrMFG in Filament_head (in vitro); S10 trsVssssyrrMFGG in Filament_head (in vitro); S5 ___MStrsVssssyr (in vitro); S7 _MStrsVssssyrrM in Filament_head (in vitro)
- VTN: S393 sRGRNQNsRRPsRAT (in vitro); S397 NQNsRRPsRATWLSL (in vitro); S386 YRsQRGHsRGRNQNs (in vitro); S381 RNRKGYRsQRGHsRG (in vitro)
- XRCC6: S77 VYISKIIssDRDLLA in Ku_N (in vivo and in vitro); S78 YISKIIssDRDLLAV in Ku_N (in vivo and in vitro)
- ZFP64: S226 NKHLRIHsDERPFKC in zf-H2C2_5 (in vivo and in vitro)

Kinase: PRKCA (protein kinase C alpha)
